# C8x-C8y:*-C1b:C8x+C8x-C8x+C8y; C8x-C8y:*-C1b:C8x+C8x-C8x+C8y
KEGG reaction class RC03139 (atom-type changes at the reaction centre, the different atoms and the matched atoms)

Substrate-product pairs
- Paxilline / 21,22-Diprenylpaxilline

Reactions
- Paxilline + 2 Dimethylallyl diphosphate <=> 21,22-Diprenylpaxilline + 2 Diphosphate (R10360)

Pathways
- Indole diterpene alkaloid biosynthesis (rn00403)
- Biosynthesis of secondary metabolites (rn01110)

Orthologs
- dimethylallyldiphosphate transferase (K18390)
